ALDH3A1
Type: protein
Organism: Homo sapiens
Identifier: P30838
Protein name: Aldehyde dehydrogenase 3A1

Curated causal relations that act on it:
FBXL12 (F-box/LRR-repeat protein 12) destabilizes ALDH3A1 by binding.
  Evidence (PMID 26124079; Mus musculus, placenta): We now show that SCFFBXL12 is an authentic E3 for the ALDH3 family of enzymes. We now show that the ubiquitin-dependent degradation of ALDH3 mediated by FBXL12 (F box and leucine-rich repeat protein 12) is essential for execution of the differentiation program of trophoblast stem cells (TSCs). FBXL12 is present only in eutherian mammals, and its expression is largely restricted to the placenta during mouse embryogenesis. FBXL12 was found to interact specifically with members of the ALDH3 family and to mediate their polyubiquitylation. Finally, coimmunoprecipitation analysis revealed that FBXL12 interacted efficiently only with members of the ALDH3 family (ALDH3A1, ALDH3A2, and ALDH3B1), showing little if any association with those of the ALDH1 family (ALDH1A1, ALDH1A2, and ALDH1A3) (Fig. 2H). Collectively, these results suggested that SCFFBXL12 is an authentic E3 specific for ALDH3 family members.

Cullin 1-RBX1-Skp1 (complex: RBX1, SKP1, CUL1) destabilizes ALDH3A1 by polyubiquitination.
  Evidence (PMID 26124079; Mus musculus, placenta): We now show that SCFFBXL12 is an authentic E3 for the ALDH3 family of enzymes. We now show that the ubiquitin-dependent degradation of ALDH3 mediated by FBXL12 (F box and leucine-rich repeat protein 12) is essential for execution of the differentiation program of trophoblast stem cells (TSCs). FBXL12 is present only in eutherian mammals, and its expression is largely restricted to the placenta during mouse embryogenesis. FBXL12 was found to interact specifically with members of the ALDH3 family and to mediate their polyubiquitylation. Finally, coimmunoprecipitation analysis revealed that FBXL12 interacted efficiently only with members of the ALDH3 family (ALDH3A1, ALDH3A2, and ALDH3B1), showing little if any association with those of the ALDH1 family (ALDH1A1, ALDH1A2, and ALDH1A3) (Fig. 2H). Collectively, these results suggested that SCFFBXL12 is an authentic E3 specific for ALDH3 family members.